Low temperature modifies seedling leaf anatomy and gene expression in Hypericum perforatum
Low temperature modifies seedling leaf anatomy and gene expression in Hypericum perforatum . Hongyan Su, et al. Front Plant Sci. 2022;13:1020857. PMC9552896, F6

Key genes (red color) mapped in the Hyp biosynthetic pathway from glucose to acetyl- and malonyl-CoA in green tissue (green frame), and from acetyl- and malonyl-CoA to Hyp in dark gland (dark frame). PKS: polyketide synthase, OKS: octaketide synthase, TER: thioesterase, POCP: phenoloxidative coupling protein, BBE: berberine bridge enzyme. The Hyp biosynthetic pathway concludes from previous literatures (; ; ; ).
